Organism: Homo sapiens

Complexes listed under this subunit:
- [this subunit] x2 [PDB; PDB:7nje, PDB:7n39, PDB:6fd8, PDB:7n36, PDB:1ha4, PDB:7n3b]

Subunit: CRYGS